tubulin metallocarboxypeptidase 1
KEGG ortholog K27676
Symbol: MATCAP1, TMCP1
EC: 3.4.17.17

Genes in model organisms
Homo sapiens (human): MATCAP1
Rattus norvegicus (rat): Matcap1
